alachlor
Brachionus koreanus, Comparative Toxicogenomics Database, MeSH C000188

Effects on cell and tissue processes:
- [alachlor results in increased positive regulation of transporter activity] which results in increased ABC-type xenobiotic transporter activity, in Body Regions (PMID 29306793)
- Verapamil inhibits the reaction [[alachlor results in increased positive regulation of transporter activity] which results in increased ABC-type xenobiotic transporter activity], in Body Regions (PMID 29306793)
- verlukast inhibits the reaction [[alachlor results in increased positive regulation of transporter activity] which results in increased ABC-type xenobiotic transporter activity], in Body Regions (PMID 29306793)
- [alachlor co-treated with Verapamil] results in decreased multi-organism reproductive process (PMID 29306793)
- alachlor results in increased positive regulation of transporter activity, in Body Regions (PMID 29306793)
- Verapamil inhibits the reaction [alachlor results in increased positive regulation of transporter activity], in Body Regions (PMID 29306793)
- verlukast inhibits the reaction [alachlor results in increased positive regulation of transporter activity], in Body Regions (PMID 29306793)
